apex1 (ZFIN:ZDB-GENE-040426-2761)
GO-CAM causal activity model. Organism: Danio rerio.

Annotated activities:
- apex1 acts causally upstream of or within heart looping [mutant phenotype: PMID 16966376]
- apex1 acts causally upstream of or within positive regulation of gene expression [mutant phenotype: PMID 21172930]
- apex1 acts causally upstream of or within heart contraction [mutant phenotype: PMID 16966376]
- apex1 acts causally upstream of or within negative regulation of apoptotic process [mutant phenotype: PMID 16966376]
- apex1 has not oxidoreductase activity [direct assay: PMID 18579163]